Organism: Homo sapiens
Type: enzyme
General function: Involved in acetyltransferase activity
Domains: Acetyltransf_2 (PF00797)

Reactions
Acetyl-CoA+an arylamine = Coenzyme A+an N-acetylarylamine (experimental data)
Paraxanthine = 5-Acetylamino-6-formylamino-3-methyluracil (experimental data; R07940)
reaction R08036 (experimental data)
reaction R08248 (experimental data)
reaction R08250 (experimental data)

Associated metabolites
Aniline; 3-Aminosalicylic acid

Gene Ontology
Function: catalytic activity; transferase activity; transferase activity, transferring acyl groups; transferase activity, transferring acyl groups other than amino-acyl groups; acyltransferase activity; acetyltransferase activity
Process: metabolic process

Protein: Arylamine N-acetyltransferase 2 (gene NAT2, UniProt Q400I7, HMDBP09146, locus 8p22)